# 2,3-Dihydrothienamycin
KEGG compound C20820

Properties:
* Formula: C11H18N2O4S
* Exact mass: 274.0987
* Mol weight: 274.34

Reactions:
* C20819 <=> 2,3-Dihydrothienamycin (R10739)
* 2,3-Dihydrothienamycin + 2-Oxoglutarate + Oxygen <=> Thienamycin + Succinate + CO2 + H2O (R10740, EC 1.14.20.-)

Pathways:
* Carbapenem biosynthesis (map00332)
* Biosynthesis of secondary metabolites (map01110)

Cross-references:
* PubChem: 254741286
* ChEBI: 138873
